# 2-Iminoglutarate
KEGG compound C23180
Also called: 2-Iminopentanedioic acid

## Properties
* Formula: C5H7NO4
* Exact mass: 145.0375
* Mol weight: 145.11

## Cross-references
* PubChem: 528799030
